# AAA–ATPase complex, peroxisomal

Organism: Homo sapiens
Source: CORUM
Cell line: HEK 293 cells, CHO cells
Purification: anti bait coimmunoprecipitation; anti tag coimmunoprecipitation
Reference: PMID 12717447

The results indicate that Pex26 anchors Pex6 and Pex1 through Pex26-Pex6 and Pex6-Pex1 interactions (PMID: 12717447). The peroxisomal AAA–ATPase complex consisting of PEX1, PEX6, and PEX26 prevents pexophagy and peroxisome biogenesis disorder development (PMID: 32917959).

Subunits (3):
- PEX1 (peroxisomal biogenesis factor 1): Peroxisomal ATPase PEX1
- PEX26 (peroxisomal biogenesis factor 26): Peroxisome assembly protein 26
- PEX6 (peroxisomal biogenesis factor 6): Peroxisomal ATPase PEX6

Synonyms: PEX1-PEX6-PEX26 complex
Functions: pexophagy; peroxisome; peroxisome organization; autophagy of peroxisome
Disease: The complex is involved in peroxisome biogenesis disorders (PBDs), such as Zellweger syndrome and neonatal adrenoleukodystrophy.
